Insulin signaling pathway
Chronic subordination stress selectively downregulates the insulin signaling pathway in liver and skeletal muscle but not in adipose tissue of male mice. Valentina Sanghez, et al. Stress. 2016 Mar 3;19(2):214-224. PMC4841025, F5

Insulin signaling pathway analysis in subordinate (SUB) and dominant (DOM) mice fed standard diet compared to controls (CON), based on PCR data from tissues shown in . Representation of insulin pathway in liver, skeletal muscle, and pWAT. Sub-pathways significantly upregulated in the condition of interest (SUB or DOM) compared to CON are represented with all this group of nodes in red. Sub-pathways significantly downregulated are represented with all the nodes in blue. SUB mice showed a downregulation in all the sub-pathways in the insulin pathway for both liver and muscle. In contrast DOM showed only an upregulation of glycolysis in skeletal muscle, and glycolysis and lipogenesis in liver. Both SUB and DOM mice showed an upregulated antilipolysis sub-pathway in pWAT. Further details on the representation of the pathway analysis are in Figure S4. This figure will be best described with colors at the online version.

Automatic matches of the figure's words to Homo sapiens gene names (unchecked): CRK, TRIP10, RHOG, CCK, FBP2, LIPE, PRKACA, FAS, CBL, PPARGC1A, SOCS3, FHP2, PYGB, TSC2, PTPRT, GCK, PCK1, PTPRF, HTOR, SOST, CRB2
